Signal transduction pathways potentially modulating HBV transcription and replication in HBV-infected hepatocytes
Role of Peroxisome Proliferator-Activated Receptor Gamma Coactivator 1α in AKT/PKB-Mediated Inhibition of Hepatitis B Virus Biosynthesis . Caitlin R. Ondracek, et al. J Virol. 2011 Nov;85(22):11891-11900. PMC3209318, F8

Signal transduction pathways potentially modulating HBV transcription and replication in HBV-infected hepatocytes. Growth factors, hormones, and cytokines may modulate the phosphatase and tensin homolog (PTEN)/phosphatidylinositol 3-kinase (PI3K)/phosphoinositide-dependent kinase-1 (PDK1)/AKT signal transduction pathway. PTEN converts phosphatidylinositol 3,4,5-trisphosphate (PIP3) to phosphatidylinositol 4,5-bisphosphate (PIP2). PI3K converts PIP2 to PIP3. PIP3 activates PDK1 and AKT (, ). AKT is known to phosphorylate PGC1α on serine 570, leading to reduced transcriptional activity on known target genes (), including the HBV nucleocapsid gene (black arrows), as observed in Huh7 and HepG2 cells. In addition, AKT can directly or indirectly inhibit HBV replication in Huh7 and 293T cells at a posttranscriptional step in the viral replication cycle potentially involving phosphorylation of the HBV nucleocapsid polypeptide (HBcAg) in the arginine-rich carboxyl-terminal domain (ARD) (gray arrows).
